gluconeogenesis I

Organism: Mus musculus
Source: MouseCyc (gene list; steps from MetaCyc)

Identifier: GLUCONEO-PWY
Pathway class: Gluconeogenesis
Linked pathways: (S)-malate -> acetyl-CoA + H2O + glyoxylate => H+ + (S)-malate + coenzyme A
Expected taxonomic range: Fungi; Viridiplantae; Archaea; Bacteria
References: PMID 5335797, 20439709, 11815613, 9168612, 15803666, 16109965

Summary (from the reference record of this pathway):
Gluconeogenesis is the generation of glucose from non-sugar carbon substrates such as pyruvate, (S)-lactate, glycerol, and glucogenic amino acids (primarily L-alanine and L-glutamine). The process is essentially the reversal of the glycolysis pathway. However, two glycolytic enzymes catalyze irreversible reactions. In order to enable the pathway to flow in the direction of glucose production, these reactions are catalyzed by other enzymes (EC 3.1.3.11, fructose-bisphosphatase and EC 2.7.9.2, pyruvate, water dikinase) in the opposite direction.

Enzymes of the gluconeogenic pathway are widely distributed in archaea, bacteria, fungi, plants and animals, and are often considered to be central to the origins of metabolism [PMID 15803666]. Note that this pathway describes gluconeogenesis in plants and microorganisms, the mammalian pathway is described at gluconeogenesis III.

Bacteria use gluconeogenesis to synthesize glucose from non-sugar C2 or C3 compounds or the intermediates of the tricarboxylic acid (TCA) cycle when there sufficient amounts of hexose are not available to them [PMID 9168612, 11815613, 16109965, 20439709].

In photosynthetic organisms, the product of photosynthetic carbon fixation (D-glyceraldehyde 3-phosphate) is transported from the chloroplast into the cytoplasm, where it is transformed to hexose phosphate via gluconeogenesis. In plants, these hexose phosphates are used to synthesize sucrose, as documented in sucrose biosynthesis III [Sung88].

Reactions in order:
1. (S)-malate + NAD+ <=> oxaloacetate + NADH + H+ (EC 1.1.1.37; MALATE-DEH-RXN)
2. oxaloacetate + ATP <=> CO2 + phosphoenolpyruvate + ADP (EC 4.1.1.49; PEPCARBOXYKIN-RXN)
3. (S)-malate + NAD+ => pyruvate + CO2 + NADH (EC 1.1.1.38; 1.1.1.39-RXN)
4. (S)-malate + NADP+ => pyruvate + CO2 + NADPH (EC 1.1.1.40; MALIC-NADP-RXN)
5. H2O + pyruvate + ATP <=> 2 H+ + phosphate + phosphoenolpyruvate + AMP (EC 2.7.9.2; PEPSYNTH-RXN)
   follows step 3
6. phosphoenolpyruvate + H2O <=> 2-phospho-D-glycerate (EC 4.2.1.11; 2PGADEHYDRAT-RXN)
   follows step 2
7. 2-phospho-D-glycerate <=> 3-phospho-D-glycerate (EC 5.4.2.12; 3PGAREARR-RXN)
8. 3-phospho-D-glycerate + ATP <=> 3-phospho-D-glyceroyl phosphate + ADP (EC 2.7.2.3; PHOSGLYPHOS-RXN)
9. H+ + 3-phospho-D-glyceroyl phosphate + NADH <=> D-glyceraldehyde 3-phosphate + phosphate + NAD+ (EC 1.2.1.12; GAPOXNPHOSPHN-RXN)
10. glycerone phosphate <=> D-glyceraldehyde 3-phosphate (EC 5.3.1.1; TRIOSEPISOMERIZATION-RXN)
   follows step 11
11. glycerone phosphate + D-glyceraldehyde 3-phosphate <=> β-D-fructofuranose 1,6-bisphosphate (EC 4.1.2.13; F16ALDOLASE-RXN)
   follows step 9
12. β-D-fructofuranose 1,6-bisphosphate + H2O => β-D-fructofuranose 6-phosphate + phosphate (EC 3.1.3.11; F16BDEPHOS-RXN; location: periplasm (sensu Gram-negative Bacteria), cytosol)
13. β-D-fructofuranose 6-phosphate <=> α-D-glucose 6-phosphate (EC 5.3.1.9; PGLUCISOM-RXN)

Genes (20): Gpi1, Fbp2, Fbp1, Aldob, Aldoa, Aldoc, Aldoart2, Aldoart1, Gapdh, Gapdhs, Gm6498, Pgk2, Pgk1, Pgam2, Pgam1, Mdh2, Me2, Mod2, Me3, Me1
